# ABCF1
Type: protein
Organism: Homo sapiens
Identifier: Q8NE71
Protein name: ATP-binding cassette sub-family F member 1

Curated causal relations that act on it:
- CSNK2A1 (Casein kinase II subunit alpha) acts, with unknown effect, on ABCF1 by phosphorylation at Ser140 (AALIQDQsEEEEEEE), Ser109 (KKLSVPTsDEEDEVP).
  Evidence (PMID 17894550; Homo sapiens): We demonstrate that abc50 is a phosphoprotein and is phosphorylated at two sites by ck2. These sites, ser-109 and ser-140, lie in the nterminal part of abc50 but are not required for the binding of abc50 to eif2.